Text mining of the figure suggests these Homo sapiens genes: PDK2, RARB, ELF2
Text mining of the figure suggests these Mus musculus genes: Pdk2, Rarb, Elf2

Caption: Schematic diagram of fenretinide activity in cancer. Pointed arrows represent pathway activation, and blunt arrows represent pathway inhibition. Fenretinide activates PKCδ in the mitochondrial signalosome with consequent activation of PDK2, PDHC, TCA and increased ROS production. High increase of ROS activates the p38 apoptotic pathway with CytC release, caspase-9 activation and induction of apoptosis. Moderate increase of ROS activates the JNK autophagy pathway.Fenretinide induces translocation of RARβ-Nur77 dimer from the nucleus to the cytoplasm where Nur77 binds Bcl-2 allowing their conformational change towards pro-apoptotic structures. Fenretinide inhibition of DES1 increases DhCer/Cer ratio and triggers endoplasmic reticulum stress with blocking of the PI3K/AKT/mTOR and NF-KB signaling pathways, as well as with blocking of eIF2 phosphorylation due to PERK. Moreover, fenretinide inhibits mTORC2 and mTORC1 by structural affinity with mTOR-ATP binding site.
Paper: Fenretinide in Cancer and Neurological Disease: A Two-Face Janus Molecule. Rosa Luisa Potenza, et al. Int J Mol Sci. 2022 Jul;23(13):7426. PMC9266536, F1
Pathway figure: Fenretinide in Cancer and Neurological Disease: A Two-Face Janus Molecule
